PIKKs (Phosphoinositide 3-kinase related kinases)
Signalling relations curated in SPIKE. Organism: Homo sapiens.

- Family with members: TRRAP, SMG1, ATM, MTOR, ATR, PRKDC